Xylan degradation in Penicillium oxalicum

Class: Glycan degradation

Member: Endo-1,4-beta-xylanase B, gene xynB, UniProt E7EF85, EC 3.2.1.8
  Endohydrolysis of (1->4)-beta-D-xylosidic linkages in xylans. PMID:22940308, PMID:23412069
  Location: Secreted
